Inhibition of fatty acid beta oxidation leading to nonalcoholic steatohepatitis (NASH)
Adverse outcome pathway 213, AOP-Wiki. Short name: Inhibition fatty acid beta oxidation leading to nonalcoholic steatohepatisis (NASH)

Abstract:
Non-alcoholic steatohepatitis (NASH) is a significant disease of the liver. NASH presents as steatosis (fatty liver) and hepatitis (liver inflammation). NASH is on a spectrum of liver disease, starting at steatosis and ultimately leading to cirrhosis (liver fibrosis) if chemical exposure and injury continues. This AOP is focused on fatty acid beta oxidation and its contribution as a molecular initiating event in the formation of NASH. Steatosis is ultimately a net increase in fatty acids within hepatocytes. This can be from a net decrease in efflux (e.g., influx >> efflux), a net decrease in overall fatty acid oxidation/metabolism to glucose and intermediates, or a combination of these factors. In this AOP, our MIE is the inhibition of fatty acid beta oxidation (FABO). This leads to an overall increase in fatty acids. These fatty acids undergo lipid peroxidation resulting in fatty acid free radicals. When the reduction potential of the cell is overwhelmed, the free radicals lead to oncotic cell death, and the release of signals that stimulate inflammatory cell infiltration.

Events in order:
1. Molecular initiating event: Inhibition, Fatty Acid Beta Oxidation [molecular level]
2. Key event: Increase, cytosolic fatty acid [cellular level]
3. Key event: Increase, Liver steatosis [organ level]
4. Key event: Increase, Reactive oxygen species [cellular level]
5. Key event: Increased, Oncotic Necrosis [tissue level]
6. Adverse outcome: Increase, Steatohepatitis [organ level]

Causal links:
- Inhibition, Fatty Acid Beta Oxidation -> Increase, cytosolic fatty acid (adjacent, evidence high, quantitative understanding high)
- Increase, cytosolic fatty acid -> Increase, Liver steatosis (adjacent, evidence high, quantitative understanding high)
- Increase, Liver steatosis -> Increase, Reactive oxygen species (adjacent, evidence high, quantitative understanding low)
- Increase, Reactive oxygen species -> Increased, Oncotic Necrosis (adjacent, evidence high, quantitative understanding low)
- Increased, Oncotic Necrosis -> Increase, Steatohepatitis (adjacent, evidence high, quantitative understanding low)

Taxa (evidence): Vertebrates (high)
Life stages: All life stages (high)
Sex: Unspecific (high)

Background:
Steatosis is the condition where an abnormal amount of fat is being stored within the liver. The liver is the site where sugars and fats are converted for the purposes of supplying energy to the rest of the body. The liver will convert glucose to fatty acids and package them as triglycerides for distribution throughout the body via the bloodstream and storage in adipose tissue. The liver also takes in fatty acids and triglycerides, and oxidizes them back to glucose for distribution throughout the body. When the influx/efflux and metabolism of fatty acids is altered, leading to a net increase in cellular fatty acids, the result is steatosis. As steatosis progresses, these fatty acids may lead to oxidative stress that ultimately leads to oncotic necrosis (cell death) and inflammatory cell infiltration (inflammation). This is termed steatohepatitis.

Regulatory relevance (Increase, Steatohepatitis):
Steatohepatitis represents a clinically recognized and pathologically defined stage of metabolic dysfunction–associated steatotic liver disease (MASLD), characterized by hepatic steatosis accompanied by hepatocellular injury and inflammation. It is a critical transition point between reversible metabolic steatosis and progressive, potentially irreversible liver pathology, including fibrosis, cirrhosis, and hepatocellular carcinoma. As such, an increase in steatohepatitis severity constitutes a biologically meaningful and adverse health outcome.
Human Health Relevance
Steatohepatitis (formerly NASH; now MASH under MASLD nomenclature) is associated with:
-
Increased risk of liver fibrosis progression
-
Elevated liver-related morbidity and mortality
-
Increased risk of hepatocellular carcinoma
-
Higher overall cardiometabolic mortality
Histologically confirmed steatohepatitis is a strong predictor of disease progression compared to simple steatosis. Therefore, regulatory concern is substantially higher once inflammatory and hepatocellular injury components are present.
Scientific Basis for Domain of Applicability
Taxonomic Applicability
The adverse outcome is highly relevant to mammals, particularly humans, due to conserved hepatic architecture, lipid metabolism, inflammatory signaling, and fibrogenic pathways. Rodent models (e.g., high-fat diet, Western diet, glucocorticoid exposure models) reliably reproduce key histopathological features of steatohepatitis, including:
-
Steatosis with hepatocyte ballooning
-
Lobular inflammation
-
Early perisinusoidal fibrosis
This cross-species concordance supports high biological plausibility within Mammalia.
Life Stage Applicability
The adverse outcome is most relevant in adolescent and adult life stages, where metabolic systems are fully developed and chronic exposure conditions can lead to progressive disease. While pediatric MASLD exists, the majority of mechanistic and regulatory evidence derives from adult populations and adult rodent models.
Sex Applicability
Steatohepatitis occurs in both males and females. Sex differences in susceptibility and progression rate have been reported, likely reflecting hormonal influences on lipid metabolism and inflammation. However, the pathological entity and its progression mechanisms are conserved across sexes.
Weight of Evidence for Adversity
The weight of evidence supporting steatohepatitis as an adverse outcome is strong based on:
-
Clinical Evidence
-
Histologically confirmed steatohepatitis predicts fibrosis progression and mortality.
-
Longitudinal human studies demonstrate increased liver-related outcomes compared to simple steatosis.
-
Pathophysiological Evidence
-
Hepatocyte ballooning reflects cellular injury and cytoskeletal disruption.
-
Inflammatory infiltration drives sustained tissue damage and fibrogenesis.
-
Cytokine and TGF-β signaling link inflammation directly to fibrosis progression.
-
Consistency Across Models
-
Reproducible induction in multiple rodent models.
-
Mechanistic concordance between experimental systems and human disease.
-
Irreversibility Consideration
-
While early steatohepatitis may be partially reversible, sustained inflammation significantly increases the probability of irreversible fibrosis.
Regulatory Relevance
An increase in steatohepatitis severity represents:
-
A clear adverse effect at the organ level
-
A progression beyond adaptive metabolic perturbation
-
A disease-defining pathological state recognized in clinical practice
From a regulatory perspective, this adverse outcome is relevant for:
-
Hazard identification
-
Chronic toxicity assessment
-
Endocrine and metabolic disruptor evaluation
-
Integration into adverse outcome pathways supporting chemical prioritization
Because steatohepatitis is a well-defined diagnostic and pathological entity with established clinical consequences, it provides a robust anchor for AOP-based risk assessment frameworks.

Overall assessment:
Overall, the confidence in this AOP is high. Most of the components of fatty acid metabolism are well known biochemical pathways that are well studied. Although components of this AOP occur within cells, the overall diagnosis of this condition is typically at the organ level. The adverse outcome is known to occur in vertebrates in the liver. Steatosis has been used as a regulatory endpoint or potential regulatory endpoint in many assessments from the US EPA.
This AOP begins at inhibition of fatty acid beta-oxidation. This results in an increase in the overall amount of cytosolic fatty acids in the cytoplasm (under certain assumptions mentioned below). To lead to toxicity, the cytoplasm must become a net sink of fatty acids, with the rate of fatty acid deposition being greater than the rate of fatty acid efflux. This increase in cytosolic fatty acids increases the likelihood that reactive oxygen species will have lipids to undergo peroxidation, leading to a cascade of protein and membrane damage once the cellular reduction system is depleted. This damage leads to oncotic necrosis which results in the spillage of cytoplasmic contents, which triggers an inflammatory response. The result is steatohepatitis.

Domain of applicability:
The domain of applicability for this AOP is all sexes in vertebrates at all life stages with a functional liver.

Essentiality of the key events:
It has been demonstrated that pharmacological inhibition of fatty acid beta-oxidation is sufficient to cause steatosis (1-4).
Steatosis leading to inflammation (termed non-alcoholic steatohepatitis; NASH) is well known. Some hypotheses of how this may occur are discussed in (5). As steatosis is necessary for a diagnosis of NASH, it is essential by definition.

Weight of evidence:
NASH is a well-known adverse event that has been well-studied in the toxicology literature, especially in support of pharmaceutical development. The key events involved in NASH are relatively well-studied. There are many forking paths that lead to NASH, with inhibition of fatty acid beta-oxidation being just one. The progression from pre-steatosis to steatohepatitis is reviewed in (6). The key events are generally well-known; however, what is less well-known are the exact molecular key event components that lead from steatosis to activation of the hepatic Kuppfer cells (liver macrophages) which activate hepatitis. However, for the purposes of the AOP, this level of granular knowledge is not required.

Quantitative considerations:
Based on information available in (2-3) it is possible to estimate the amount of fatty acid beta-oxidation inhibition that is required to lead to steatosis. The quantitative evidence for the steps leading from steatosis to hepatitis are relatively weak. This process is not entirely well-known at the granular, molecular level, and there is a derth of quantitative studies at this time.

Potential applications:
This AOP was developed to support the development of probabilistic AOPs, specifically the AOP Bayesian Network (AOPBN) for Steatosis featured in the BISCT tool (BISCT: Bayesian Inference for Substance and Chemical Toxicity ). The Steatosis AOPBN is intended for use in:
- Chemical Screening, when coupled with HTS assays,
- Hazard Identification, for risk screening and risk assessment
The AOPBN in BISCT is compatible with data from HTS assays, high content assays (e.g., toxicogenomics), molecular assays, and more traditional assays.
BISCT is open source software, available at GitHub

References:
- Begriche K, Igoudjil A, Pessayre D, Fromenty B. Mitochondrial dysfunction in NASH: causes, consequences and possible means to prevent it. Mitochondrion. 2006 Feb;6(1):1-28. Epub 2006 Jan 5.
- E Freneaux, B Fromenty, A Berson, G Labbe, C Degott, P Letteron, D Larrey and D Pessayre. Stereoselective and nonstereoselective effects of ibuprofen enantiomers on mitochondrial beta-oxidation of fatty acids. Journal of Pharmacology and Experimental Therapeutics November 1990, 255 (2) 529-535.
- J Geneve, B Hayat-Bonan, G Labbe, C Degott, P Letteron, E Freneaux, T L Dinh, D Larrey and D Pessayre. Inhibition of mitochondrial beta-oxidation of fatty acids by pirprofen. Role in microvesicular steatosis due to this nonsteroidal anti-inflammatory drug. Journal of Pharmacology and Experimental Therapeutics September 1987, 242 (3) 1133-1137.
- Seung-Hoi Koo. Nonalcoholic fatty liver disease: molecular mechanisms for the hepatic steatosis. Clin Mol Hepatol. 2013 Sep; 19(3): 210–215.
- Herbert Tilg, Alexander R. Moschen. Evolution of inflammation in nonalcoholic fatty liver disease: The multiple parallel hits hypothesis. Hepatology 2010;52:1836-1846.
- Satapathy SK, Kuwajima V, Nadelson J, Atiq O, Sanyal AJ. Drug-induced fatty liver disease: An overview of pathogenesis and management. Ann Hepatol. 2015 Nov-Dec;14(6):789-806. doi: 10.5604/16652681.1171749.